Ginsenoside F1 (cpd31344) in ModelSEED biochemistry

formula C36H62O9, charge 0, mass 638.4394; SMILES CC(C)=CCCC(C)(O[C@@H]1O[C@H](CO)[C@@H](O)[C@H](O)[C@H]1O)[C@H]1CC[C@]2(C)[C@@H]1[C@H](O)C[C@@H]1[C@@]3(C)CC[C@H](O)C(C)(C)[C@@H]3[C@@H](O)C[C@]12C; InChIKey XNGXWSFSJIQMNC-FIYORUNESA-N

Synonyms: (3beta,6alpha,12beta)-trihydroxydammar-24-en-20-yl beta-D-glucopyranoside

KEGG C20780; MetaCyc CPD-15448

Formed in:
- UDP-glucose + Protopanaxatriol <=> UDP + H+ + Ginsenoside F1 (rxn41204, EC 2.4.1.ds)
- 2 H2O + Ginsenoside Re => D-Glucose + L-Rhamnose + Ginsenoside F1 (rxn42425, EC 3.2.1.194)
- H2O + Sanchinoside C1 => D-Glucose + Ginsenoside F1 (rxn46119)
- 2 H2O + ginsenoside R1 => D-Glucose + Xylose + Ginsenoside F1 (rxn47290)
Consumed in:
- UDP-glucose + Ginsenoside F1 <=> UDP + H+ + Sanchinoside C1 (rxn41641, EC 2.4.1.dv)